Organism: Homo sapiens
Source: CORUM
Cell line: HEK293 cells
Purification: coimmunoprecipitation
Reference: PMID 15721254

Subunits (3):
- EGLN1 (egl-9 family hypoxia inducible factor 1): Egl nine homolog 1
- OS9 (OS9 endoplasmic reticulum lectin): Protein OS-9
- HIF1A (hypoxia inducible factor 1 subunit alpha): Hypoxia-inducible factor 1-alpha

Complex: EGLN1-HIF1A-OS9 complex
The results indicate that OS-9 and PHD2 bind to different regions of HIF-1-alpha, and therefore may bind simultaneously. The results show enhanced binding of PHD2 to V5-OS-9 in the presence of HIF-1-alpha.
Synonyms: HIF1A-EGLN1-OS9 complex
Functions: response to reactive oxygen species; regulation of DNA-templated transcription; response to oxidative stress; regulation of gene expression; regulation of cellular response to hypoxia; regulation of hypoxia-inducible factor-1alpha signaling pathway
